Ortholog: classical protein kinase C beta type
KEGG ortholog K19662
Symbol: PRKCB
EC: 2.7.11.13

Pathways
- EGFR tyrosine kinase inhibitor resistance (map01521)
- MAPK signaling pathway (map04010)
- ErbB signaling pathway (map04012)
- Ras signaling pathway (map04014)
- Rap1 signaling pathway (map04015)
- Calcium signaling pathway (map04020)
- Chemokine signaling pathway (map04062)
- NF-kappa B signaling pathway (map04064)
- HIF-1 signaling pathway (map04066)
- Phosphatidylinositol signaling system (map04070)
- Sphingolipid signaling pathway (map04071)
- Neuroactive ligand signaling (map04082)
- mTOR signaling pathway (map04150)
- Vascular smooth muscle contraction (map04270)
- Wnt signaling pathway (map04310)
- VEGF signaling pathway (map04370)
- Focal adhesion (map04510)
- IgSF CAM signaling (map04517)
- Gap junction (map04540)
- Neutrophil extracellular trap formation (map04613)
- Natural killer cell mediated cytotoxicity (map04650)
- B cell receptor signaling pathway (map04662)
- Fc gamma R-mediated phagocytosis (map04666)
- Leukocyte transendothelial migration (map04670)
- Circadian entrainment (map04713)
- Long-term potentiation (map04720)
- Retrograde endocannabinoid signaling (map04723)
- Glutamatergic synapse (map04724)
- Cholinergic synapse (map04725)
- Serotonergic synapse (map04726)
- GABAergic synapse (map04727)
- Dopaminergic synapse (map04728)
- Long-term depression (map04730)
- Inflammatory mediator regulation of TRP channels (map04750)
- Insulin secretion (map04911)
- GnRH signaling pathway (map04912)
- Melanogenesis (map04916)
- Thyroid hormone synthesis (map04918)
- Thyroid hormone signaling pathway (map04919)
- Oxytocin signaling pathway (map04921)
- Aldosterone synthesis and secretion (map04925)
- Parathyroid hormone synthesis, secretion and action (map04928)
- GnRH secretion (map04929)
- Insulin resistance (map04931)
- AGE-RAGE signaling pathway in diabetic complications (map04933)
- Growth hormone synthesis, secretion and action (map04935)
- Aldosterone-regulated sodium reabsorption (map04960)
- Endocrine and other factor-regulated calcium reabsorption (map04961)
- Salivary secretion (map04970)
- Gastric acid secretion (map04971)
- Pancreatic secretion (map04972)
- Carbohydrate digestion and absorption (map04973)
- Spinocerebellar ataxia (map05017)
- Pathways of neurodegeneration - multiple diseases (map05022)
- Amphetamine addiction (map05031)
- Morphine addiction (map05032)
- Leishmaniasis (map05140)
- African trypanosomiasis (map05143)
- Amoebiasis (map05146)
- Hepatitis B (map05161)
- Human cytomegalovirus infection (map05163)
- Influenza A (map05164)
- Human immunodeficiency virus 1 infection (map05170)
- Coronavirus disease - COVID-19 (map05171)
- Pathways in cancer (map05200)
- Proteoglycans in cancer (map05205)
- MicroRNAs in cancer (map05206)
- Chemical carcinogenesis - receptor activation (map05207)
- Glioma (map05214)
- Non-small cell lung cancer (map05223)
- Hepatocellular carcinoma (map05225)
- Choline metabolism in cancer (map05231)
- Diabetic cardiomyopathy (map05415)

Functional classification
- KEGG Orthology (KO) > Brite Hierarchies > Protein families: metabolism > Protein kinases
- Enzymes > 2. Transferases > 2.7  Transferring phosphorus-containing groups > 2.7.11  Protein-serine/threonine kinases > 2.7.11.13  protein kinase C
- Protein kinases > Serine/threonine kinases: AGC group > PKC family [OT]

Genes in model organisms
- Homo sapiens (human): PRKCB
- Mus musculus (house mouse): Prkcb
- Rattus norvegicus (rat): Prkcb
- Danio rerio (zebrafish): prkcba, prkcbb

Cross-references
- GO: 0004697

References
- Saijo K et al. Protein kinase C beta controls nuclear factor kappaB activation in B cells through selective regulation of the IkappaB kinase alpha. J Exp Med 195:1647-52 (2002) doi:10.1084/jem.20020408
- Kubo K et al. Primary structures of human protein kinase C beta I and beta II differ only in their C-terminal sequences. FEBS Lett 223:138-42 (1987) PMID:3666134
- Coussens L et al. Multiple, distinct forms of bovine and human protein kinase C suggest diversity in cellular signaling pathways. Science 233:859-66 (1986) PMID:3755548
